Relations of Homo sapiens RHEBP1 in Comparative Toxicogenomics Database, through Pathway Commons

RHEBP1 is affected by deguelin [PMID 33512557]; pyrimidifen [PMID 33512557]; rotenone [PMID 33512557].